Chromatin-associated protein degradation (CAD) regulated by CDC48–Ufd1–Npl4

Organism: Plasmodium falciparum 3D7
Source: Malaria Parasite Metabolic Pathways (MPMP)

Category: Genetic Information Processing > Chromosome structure (Mitosis and Chromosome Separation)

Proteins in the map:
- CDC48 (EC 3.6.4.6): PF3D7_0711000 (AAA family ATPase, CDC48 subfamily)
- H2A: PF3D7_0320900 (H2A.Z); PF3D7_0617800 (histone H2A)
- H2B: PF3D7_0714000 (histone H2B variant); PF3D7_1105100 (histone H2B)
- H3: PF3D7_0610400 (histone H3); PF3D7_1333700 (histone H3-like centromeric protein CSE4)
- H4: PF3D7_1105000 (histone H4)
- Npl4: PF3D7_0507700 (nuclear protein localization protein 4, putative)
- SUMO: PF3D7_0505800 (small ubiquitin-related modifier)
- SUMO ligase (EC 2.3.2.27): PF3D7_1360700 (E3 SUMO-protein ligase PIAS, putative)
- Ub: PF3D7_0815700 (apicoplast ubiquitin-like protein aubl); PF3D7_0922100 (ubiquitin-like protein, putative); PF3D7_1132000 (ubiquitin-like protein, putative); PF3D7_1314800 (ubiquitin-like protein, putative); PF3D7_1365900 (ubiquitin-60S ribosomal protein L40)
- Uba2 (EC 6.2.1.45): PF3D7_1237000 (SUMO-activating enzyme subunit 2)
- Ubc9 (EC 6.3.2.19): PF3D7_0915100 (SUMO-conjugating enzyme UBC9)
- Ufd1: PF3D7_0524800 (ubiquitin fusion degradation protein 1, putative)
